Pathway figure: Schematic diagram summarizing the isoform-specific effects of the Numb proteins on the activation of the Notch pathway and the regulation of cellular Ca2+-regulating systems in PC12 cells under stress conditions
Paper: Stress-induced Switch in Numb Isoforms Enhances Notch-dependent Expression of Subtype-specific Transient Receptor Potential Channel. George A. Kyriazis, et al. J Biol Chem. 2010 Feb 26;285(9):6811-6825. PMC2825475, FIGURE 10
Automatic matches of the figure's words to Homo sapiens gene names (unchecked): CA3, NOTCH1, UBXN11, PPP3R1, PPP3R2, NOTCH2, TRPC6, PPP3CC, PPP3CB, NOTCH4, RAB5A, PPP3CA, NOTCH3

Caption: A schematic diagram summarizing the isoform-specific effects of the Numb proteins on the activation of the Notch pathway and the regulation of cellular Ca2+-regulating systems in PC12 cells under stress conditions. In addition to activation of the Notch pathway, trophic factor withdrawal-induced stress promotes an early switch in the expression of the alternatively spliced Numb isoforms that differentially modulate Notch signaling strength. Whereas the LPTB-Numb isoforms reduce the dwelling time of the internalized Notch in Rab5-labeled early endosomes, the SPTB-Numb proteins increase the retention of Notch and its processing to NICD in these endocytic compartments. Consequently, the stress-induced accumulation of Numb-SPTB promotes NICD-dependent transcription of TRPC6, which assembles into native ROCs and SOCs on the plasma membrane. Increased Ca2+ entry through these channels leads to the subsequent activation of calcineurin in cells expressing the SPTB-Numb isoforms.
